Organism: Homo sapiens
Source: CORUM
Purification: coimmunoprecipitation
Reference: PMID 15077116

Subunits (2):
- BAK1 (BCL2 antagonist/killer 1): Bcl-2 homologous antagonist/killer
- MCL1 (MCL1 apoptosis regulator, BCL2 family member): Induced myeloid leukemia cell differentiation protein Mcl-1

Complex: MCL1-BAK1 complex
Functions: mitochondrial outer membrane; regulation of programmed cell death
